Brainstem vagal neurocircuits in the rat
Central Control of Gastrointestinal Functions In Health and Disease. Kirsteen N Browning, et al. Physiol Rev. 2026 Apr 01;106(2). PMC12853297, F4

A: Vagal motoneurons innervate the viscera via one of five vagal efferent branches. The Anterior gastric, hepatic, and accessory celiac branches are located in the left DMV, while the posterior gastric and celiac are located in the right DMVB: Vagal afferent projections terminate within the NTS in a broadly viscerotopic manner, with inputs from the GI tract terminating within the gelatinosus and commissuralis subnuclei, while esophageal afferents terminate within the centralis subnucleus. Note, the gelatinosus and centralis subnuclei are present only in the portion of the NTS that is rostral to the APC: Vago-vagal reflex schematic. Vagal afferent neurons, whose cell bodies lie within the paired nodose ganglion (or nodose-jugular ganglion complex) are pseudounipolar neurons with a peripheral projection that terminates within the GI tract, and a central terminal that enters the brainstem via the tractus solitarius (TS) and terminates within the NTS. NTS neurons assimilate this visceral sensory information with inputs from the brainstem, midbrain, and forebrain and relayed the integrated response to the adjacent DMV, which contains the preganglionic parasympathetic motoneurons that send the efferent output response back to the GI tract. All DMV neurons are cholinergic and innervate postganglionic neurons within the target organ that form one of two distinct pathways: an excitatory cholinergic pathway and an inhibitory NANC pathway. Inset box highlights the three principle NTS-DMV projections: glutamatergic, GABAergic, and catecholaminergic, of which the inhibitory GABAergic projection is the most prominent under basal conditions.Figure created with BioRender.com under license
